iAT_PLT_636: beta-Alanine metabolism
Organism: Homo sapiens
1 reaction and 1 gene.

1. 3-Aminopropanoate:2-oxoglutarate aminotransferase (m) (APAT2rm), EC 2.6.1.55, 2.6.1.19
   2-Oxoglutarate + Beta-Alanine <-> L-Glutamate + Malonate semialdehyde  (mitochondria)
   Genes: ABAT